PPP1CC: pathway-derived functional interactions
Reactome functional interaction network. Organism: Homo sapiens.

PPP1CC acts on [catalysis] ARAF, BRAF, PLIN1, RAF1, YWHAB.
PPP1CC inhibits (-) [inhibition] CRY1, CRY2, CSNK1D, CSNK1E, PER1, PER2, PER3.
PPP1CC inhibits (-) and is acted on by [activation, inhibition] CSNK2A1, CSNK2A2, CSNK2B.
PPP1CC is acted on by [activation] INS, INSR.
PPP1CC is acted on by [catalysis, inhibition, same complex, shared input] PLK1.
PPP1CC is acted on by [catalysis] CCNB1, CCNB2, CDK1, ESPL1.
PPP1CC is functionally linked, without direction, to [same complex, same reaction, shared input] CDC42, DIAPH2, FIRRM.
PPP1CC is functionally linked, without direction, to [same complex, shared input] AHCTF1, AURKB, B9D2, BIRC5, BUB1, BUB1B, BUB3, CDC20, CDCA5, CDCA8, CENPA, CENPC, CENPE, CENPF, CENPH, CENPI, CENPK, CENPL, CENPM, CENPN, CENPO, CENPP, CENPQ, CENPS, CENPT, CENPU, CKAP5, CLASP1, CLASP2, CLIP1, DSN1, DYNC1H1, DYNC1I1, DYNC1I2, DYNC1LI1, DYNC1LI2, DYNLL1, DYNLL2, EML4, ERCC6L, INCENP, ITGB3BP, KIF18A, KIF2A, KIF2B, KIF2C, KNL1, KNTC1, MAD1L1, MAD2L1, MAPRE1, MIS12, NDC80, NDE1, NDEL1, NSL1, NUDC, NUF2, NUP107, NUP133, NUP160, NUP37, NUP43, NUP85, NUP98, PAFAH1B1, PDS5A, PDS5B, PMF1, PPP1R3A, RAD21, RANBP2, RANGAP1, RCC2, RPS27, SEC13, SEH1L, SGO1, SGO2, SKA1, SKA2, SMAD7, SMC1A, SMC3, SPC24, SPC25, SPDL1, STAG1, STAG2, TAOK1, TGFB1, TGFBR1, TGFBR2, WAPL, XPO1, ZFYVE9, ZW10, ZWILCH, ZWINT.
PPP1CC is functionally linked, without direction, to [same complex] MRAS, PPP1CA, PPP1CB, PPP1R15A, SHOC2.
PPP1CC is functionally linked, without direction, to [shared input] GSK3B, PPP2R5D.